Organism: Homo sapiens
Source: DisGeNet, disease

Members (4):
- ADORA2A, GABRB3, LMX1B, MEIS1

Category: Rebound Insomnia